Pathway: tricarboxylic acid cycle
Organism: Prochlorococcus marinus (strain NATL1A)

Class: Carbohydrate metabolism

Sub-pathway: oxaloacetate from (S)-malate (quinone route)
Step 1 of 1: Probable malate:quinone oxidoreductase, gene mqo (NATL1_04721), UniProt A2C0M6, EC 1.1.5.4
  (S)-malate + a quinone = a quinol + oxaloacetate [RHEA:46012]
  Cofactors: FAD
  Evidence for the pathway: by sequence model
